LINC01149 (Homo sapiens): relations recorded in Comparative Toxicogenomics Database

LINC01149 is affected by Lactic Acid [PMID 30851411].